Organism: Mus musculus

Ligands in cell-cell communication lists:
Fgf13 (Fibroblast growth factor 13): listed by Baccin 2020, Cain 2020, CellTalkDB, LIANA mouse consensus, Skelly 2018; GrowthFactor; secreted ligand; curators' verdict: not expressed; PMID 21817159

Receptor: Scn5a
Protein name: Sodium channel protein type 5 subunit alpha